Kinase or kinase group: MAPKAPK2 (MAP kinase-activated protein kinase 2)
Species: Mus musculus
Database: Phospho.ELM

Substrates and sites (3):
- Ddit3 (DNA-damage inducible transcript 3): S78 GPTEVTRTSQSPRSPDSSQSS; S81 EVTRTSQSPRSPDSSQSSMAQ; PMID 8650547
- ENSMUSP00000007980: S84 GNTVELKRAVSREDSARPGAH; PMID 12456657
- Zfp36 (zinc finger protein 36): S52 VTSRLTGRSTSLVEGRSCGWV; S80 PLAPRPGPELSPSPTSPTATP; S82 APRPGPELSPSPTSPTATPTT; S85 PGPELSPSPTSPTATPTTSSR; S178 GQPHVLRQSISFSGLPSGRRS; T250 ACCPSCRRSTTPSTIWGPLGG; S316 PRRLPIFNRISVSE; PMID 14688255
